Pathway figure: Crosstalk of bone cells within bone marrow regulates bone remodeling, adipogenesis, hematopoiesis, and angiogenesis
Paper: Regulation of Skeletal Homeostasis. Mone Zaidi, et al. Endocr Rev. 2018 Oct;39(5):701-718. PMC6173473, Figure 3
Text mining of the figure suggests these Homo sapiens genes: MSC, LEP, PPARG, LEPR, CXCL2, HIF1A, ADRB2, LGR4, EPO, SFRP2

Caption: Crosstalk of bone cells within bone marrow regulates bone remodeling, adipogenesis, hematopoiesis, and angiogenesis. Bone cells interact with multiple bone marrow cells, including HSCs, MSCs, adipocytes, T cells, erythroid precursors, and CD31hiendomucin (Emcn)hi endothelial cells of H-type vessels. Osteocytes and osteoblasts communicate with osteoclasts by secreting Rankl, which acts on the Rank receptor that interacts with two ITAM-containing immune receptors, DNAX-activating protein of 12 kD (Dap12) and Fc receptor γ subunit (Fcrγ), as well as with Lgr4, a negative regulator. Osteoclasts are also controlled both directly and via the osteoblast by multiple pro-osteoclastic and antiosteoclastic cytokines, prominently Tnfα, IL-1, IL-4, IL-6, IL-17, and Ifnγ. White adipocytes, prominently seen in hypogonadal states, are MSC derived and secrete adipokines, notably adiponectin, which interacts with osteoblastic receptors. Adipocytes also secrete leptin (Lep), which not only interacts with adipocyte and osteoblast leptin receptors (Leprs) but also crosses the blood-brain barrier to regulate the hypothalamic relay of sympathetic signaling to bone. In addition to osteoblastic suppression exerted through Adrb2, sympathetic nerves innervating MSCs regulate the HSC niché and hematopoiesis via C-X-C motif chemokine ligand 12 (Cxcl2) release that primarily causes HSC egress. Through the activation of a hypoxia-inducible factor 1a (Hif1a) pathway in response to hypoxia, MSCs also produce erythropoietin (Epo) to cause erythrocytosis but also, through notch and NOG, to regulate angiogenesis. OPG, osteoprotegerin; Th17, T helper 17 cell.
